A KEGG ortholog group

## Functional classification
* KEGG Orthology (KO) > Brite Hierarchies > Protein families: genetic information processing > Transcription factors
* Transcription factors > Prokaryotic type > Other transcription factors > BglG family

Name of this ortholog: mannose operon transcriptional activator
KEGG ortholog K02538
Symbol: manR

## Genes in model organisms
* Bacillus subtilis subsp. subtilis 168: manR

## Cross-references
* COG: COG3711 COG1762

## References
* Sun T and Altenbuchner J. Characterization of a mannose utilization system in Bacillus subtilis. J Bacteriol 192:2128-39 (2010) doi:10.1128/JB.01673-09
* Wenzel M and Altenbuchner J. The Bacillus subtilis mannose regulator, ManR, a DNA-binding protein regulated by HPr and its cognate PTS transporter ManP. Mol Microbiol 88:562-76 (2013) doi:10.1111/mmi.12209
